Pathway: Malignant Melanoma
Organism: Homo sapiens
SIGNOR pathway: SIGNOR-MMView

Melanoma is a skin cancer. It might exist as distinct subtypes associated with the activation of the MAPK and the PI3K pathways even if there is an association between distinct melanoma subtypes and molecular somatic events. Mucosal, acral, and to a lesser extent, lentigo malignant melanomas, can have increased copies of CDK4, and CCND1 (cyclinD), as well as mutations in KIT receptor. NRAS is mutated in about 18% of melanomas, and seems to be more frequently activated in nodular melanomas and melanomas due to chronic sun damage. BRAF has a recurrent V600E mutation (Gain of function) in about 50–70% of melanomas, however, this mutational event is frequently reported in benign pigmented naevi, and is not fully sufficient to induce a malignant transformation. MEK1 and MEK2 are downstream from RAS and RAF, on the same MAPK pathway. Activating mutations of MEK1 and MEK2 are found in 8% of melanomas. The PI3K pathway is activated through a PTEN loss-of-function mutation (most often deletion) in 20–40% of melanomas. Activating mutations or amplifications of PI3K or of AKT1 can also be found in some melanomas.

Causal relations, from stimulus to outcome:
KITLG (Kit ligand) up-regulates KIT by binding.
  Evidence (PMID 1698556; Homo sapiens): We have also provided biological and physical evidence that scf is a ligand for the c-kit receptor.

KITLG up-regulates the activity of KIT by binding.
  Evidence (PMID 17259966; Homo sapiens): The most relevant and still unique mast-cell growth factor is SCF, which is the ligand of KIT, a receptor with tyrosine-kinase activity that is expressed on the surface of all human and murine mast cells

CDKN2A (Cyclin-dependent kinase inhibitor 2A) down-regulates the activity of CyclinD/CDK4 (complex) by binding.
  Evidence (PMID 8891723; Homo sapiens): The first group, including p16ink4a, p15ink4b,p18ink4cand p19ink4d, is specific for the g1 cdks,cdk4and cdk6, inhibiting the kinase activity of cyclin d/cdk4-cdk6 complexes on prb.
  Evidence (PMID 11154267; Homo sapiens): Overexpression of p16INK4a in cells with functional pRb results in inhibition of both Cdk4- and Cdk6-associated kinase activity and pRb phosphorylation, with subsequent cell cycle arrest (46, 50). In addition, inhibition of D cyclin-Cdk4 complex formation by p16INK4a prevents sequestration of p21Cip1 and p27Kip1 by these complexes in early G1, leading to suppression of cyclin E-Cdk2 activity

CDKN2A down-regulates Proliferation (phenotype) (indirect).
  Evidence (PMID 7972006; Homo sapiens, carcinoma cell): Transfection of the p16INK4 cDNA expression vector into carcinoma cells inhibits their colony-forming efficiency and the p16INK4 expressing cells are selected against with continued passage in vitro. These results are consistent with the hypothesis that p16INK4 is a tumor-suppressor protein and that genetic and epigenetic abnormalities in genes controlling the G1 checkpoint can lead to both escape from senescence and cancer formation.

PTEN (Phosphatidylinositol 3,4,5-trisphosphate 3-phosphatase and dual-specificity protein phosphatase PTEN) up-regulates the activity of PTEN by dephosphorylation at Thr382 (DHYRYSDtTDSDPEN), Ser380 (EPDHYRYsDTTDSDP), Thr383 (HYRYSDTtDSDPENE).
  Evidence (PMID 22413754; Homo sapiens): Overall, our results suggest that PTEN autodephosphorylation may be a critical event in this process; thus a major protein substrate for PTEN may be PTEN itself. Various studies have demonstrated that PTEN is itself a phosphoprotein, and that the major sites of phosphorylation are found in an acidic stretch (DHYRYSDTTDSDPENE) near the C-terminus [1]. This prompted us to consider whether PTEN may autodephosphorylate these sites

PTEN down-regulates the activity of CREB1 by dephosphorylation at Ser119 (EILSRRPsYRKILND).
  Evidence (PMID 21385900; Mus musculus, MEF cell): Our study demonstrates that PTEN can dephosphorylate CREB at Ser133 and that PTEN protein phosphatase activity is required for CREB dephosphoryation. Moreover, we use both in vitro and in vivo experiments to show PTEN can dephosphorylate CREB in a phosphatase-dependent manner, suggesting that CREB is a substrate of PTEN nuclear phosphatase. Loss of Pten results in an elevated RNA level of multiple CREB transcriptional targets and increased cell proliferation, which can be reversed by a nonphosphorylatable CREB mutant or knockdown of CREB. These data reveal a mechanism for PTEN modulation of CREB-mediated gene transcription and cell growth.

PTEN down-regulates the activity of AKT (protein family) (indirect).
  Evidence (PMID 19903340; Homo sapiens, DU-145 cell): PTEN-mediated suppression of the PI3K/AKT pathway is well established, accumulating evidence suggests that nuclear PTEN also plays a critical role in tumor suppression
  Evidence (PMID 20596030; Homo sapiens, leukemia cell): Exposure of eol-1r cells to imatinib failed to dephosphorylate akt, erk and stat5, although pdgfralpha was effectively inactivated. The forced expression of pten negatively regulated these signal pathways and sensitized eol-1r cells to imatinib.

PTEN down-regulates the activity of PIK3CA (indirect).
  Evidence (PMID 18794881; Homo sapiens): The pten tumour suppressor is a lipid and protein phosphatase that inhibits phosphoinositide 3-kinase (pi3k)-dependent by dephosphorylating phosphatidylinositol 3,4,5-trisphosphate (ptdinsp(3)).

PTEN down-regulates the quantity of PIP3 (small molecule) by chemical modification.
  Evidence (PMID 11875759; Homo sapiens): PTEN dephosphorylates PI3P, lowering its cellular levels and resulting in the down-regulation of AKT.

CDKN2A (Tumor suppressor ARF) stabilizes TP53 (indirect).
  Evidence (PMID 12091906; Homo sapiens): P14/p19 ARF functions by antagonizing MDM2 and thereby stabilizing p53 (refs. 17,18). Thus, loss of p14/p19ARF impairs p53-mediated growth arrest and/or apoptosis in response to activated oncogenes

CDKN2A down-regulates the activity of MDM2 by relocalization.
  Evidence (PMID 23416275; Homo sapiens): We propose that p14(arf) increases the binding of p53-mdm2 complexes to chromatin, thereby limiting the access of protein deacetylases to p53.

PIP3 (small molecule) up-regulates the activity of AKT (protein family) by relocalization.
  Evidence (PMID 23633519; Homo sapiens, prostate gland cancer cell): Akt is a serine-threonine protein kinase that plays important roles in cell growth, proliferation and apoptosis. It is activated after binding to phosphatidylinositol phosphates pips) with phosphate groups at positions 3,4 and 3,4,5 on the inositol ring.
  Evidence (PMID 23119004; Homo sapiens): Binding of IGF to IGF-1R activates PI3K to generate PIP3 which in turn recruits and activates proteins that contain a pleckstrin homology ph) domain, including AKT and PDK1.

PIP3 (small molecule) up-regulates AKT (protein family) by relocalization.
  Evidence (PMID 8645147; Rattus norvegicus): Activated hyperphosphorylated Akt-1 bound to Ptd Ins(3,4,5)P3 -containing vesicles in a similar manner to the inactive dephosphorylated enzyme

PIP3 (small molecule) up-regulates the activity of PDPK1 by chemical activation.
  Evidence (PMID 9094314; in vitro): We tested the kinase in the presence of several inositol phospholipids and found that only low micromolar concentrations of the D enantiomers of either phosphatidylinositol 3,4,5-triphosphate (PtdIns(3,4,5)P3) or PtdIns(3,4)P2 were effective in potently activating the kinase, which has been named PtdIns(3,4,5)P3-dependent protein kinase-1 (PDK1)
  Evidence (PMID 19951971; Homo sapiens): PIP3 recruits PDK1 and AKT to the plasma membrane, where PDK1 phosphorylates AKT on Thr308 in the activation loop of the kinase domain.

PIP3 (small molecule) up-regulates the activity of PDPK1 by relocalization.
  Evidence (PMID 21798082; Homo sapiens): Pip3 acts in turn as a docking site for two kinases, phosphoinositide-dependent kinase 1 (PDK1) and AKT, and the subsequent phosphorylation of AKT at serine 308 by PDK1, leading to AKT activation.
  Evidence (PMID 9637919; Chlorocebus aethiops): In response to PDGF, binding of ptdlns (3,4,5)p3 and/or ptdlns(3,4)p2 to the PH domain of PDK-1 causes its translocation to the plasma membrane where it co-localises with PKB, significantly contributing to the scale of PKB activation.

TP53 (Cellular tumor antigen p53) down-regulates Proliferation (phenotype) (indirect).
  Evidence (PMID 7667317; Homo sapiens, fibroblast): P53 controls both the G2/M and the G1 cell cycle checkpoints and mediates reversible growth arrest in human fibroblasts

TP53 increases the expression of MDM2 by transcriptional regulation (indirect).
  Evidence (PMID 7958853; Mus musculus): The p53 tumor suppressor protein trans-activates mdm2 itself, which is therefore considered a component of a p53 negative feedback loop.

TP53 up-regulates Apoptosis (phenotype) (indirect).
  Evidence (PMID 24212651; Homo sapiens): P53 is a nuclear transcription factor with a pro-apoptotic function

TP53 down-regulates the activity of BCL2 by binding.
  Evidence (PMID 19007744; Homo sapiens; Cytosolic p53): Mechanistic insights into the mitochondrial function of wtp53 came when it was realized that mitochondrially translocated p53 interacts directly with members of the Bcl-2 family, which are central in governing the induction of mitochondrial outer membrane permeabilization. In response to stress, wtp53 interacts with and neutralizes the anti-apoptotic members Bcl-xL and Bcl-2. This interaction stimulates MOMP and subsequent apoptosis

TP53 represses the expression of BCL2 by transcriptional regulation (indirect).
  Evidence (PMID 10329733): P53 suppresses the activation of the Bcl-2 promoter by the Brn-3a POU family transcription factor.

KIT (Mast/stem cell growth factor receptor Kit) up-regulates KIT by phosphorylation at Tyr703 (DHAEAALyKNLLHSK), Tyr936 (SESTNHIySNLANCS).
  Evidence (PMID 10377264; Homo sapiens): Identification of tyr-703 and tyr-936 as autophosphorylation sites in c-kit/scfr

KIT up-regulates the activity of KIT by phosphorylation at Tyr570 (INGNNYVyIDPTQLP), Tyr823 (DIKNDSNyVVKGNAR), Tyr568 (EEINGNNyVYIDPTQ).
  Evidence (PMID 12824176; Homo sapiens): Upon binding its ligand, stem cell factor (scf), c-kit forms an active dimer that autophosphorylates itself and activates a signaling cascade that induces cell growth./ Tyr-568 and tyr-570 are significantly phosphorylated
  Evidence (PMID 12824176; Homo sapiens): Upon binding its ligand, stem cell factor (scf), c-kit forms an active dimer that autophosphorylates itself and activates a signaling cascade that induces cell growth. / tyr-823 is the last tyrosine residue to be autophosphorylated

KIT up-regulates the activity of GRB2 by binding; regulator modified by phosphorylation:Tyr703.
  Evidence (PMID 10377264; Homo sapiens): We furthermore demonstrate that the adapter protein Grb2 is a specific binding partner for both phosphorylated Tyr-703 and phosphorylated Tyr-936, whereas the adapter protein Grb7 binds selectively to phosphorylated Tyr-936.

KIT up-regulates the activity of ERK1/2 (protein family) (indirect).
  Evidence (PMID 15526160; Homo sapiens, mast cell): A number of studies have demonstrated the ability of SCF to activate the Ras-Erk pathway. The adapter protein Grb2 can directly associate with phosphorylated Y703 and Y936 in c-Kit

CREB1 (Cyclic AMP-responsive element-binding protein 1) up-regulates Proliferation (phenotype) (indirect).
  Evidence (PMID 20660310; Mus musculus, lung): Beta-catenin/CBP-driven transcription is critical for maintenance of an undifferentiated/proliferative state

CREB1 increases the expression of BCL2 by transcriptional regulation (indirect).
  Evidence (PMID 8816467; Homo sapiens, B-lymphocyte, RAMOS cell): Induction of bcl-2 expression by phosphorylated CREB proteins during B-cell activation and rescue from apoptosis
  Evidence (PMID 10753867; Rattus norvegicus, PC-12 cell): Creb activity by akt signaling leads to increased bcl-2 promoter activity and cell survival.

CREB1 increases the expression of MITF by transcriptional regulation.
  Evidence (PMID 10841026): Therefore, the molecular steps linking cAMPto melanogenesis up-regulation appear currently better elucidated. cAMP activates PKA, and PKA phosphorylates and activates CREB which, when activated, binds to the CRE domain present in the microphthalmia promoter,thereby up-regulating its transcription.

CREB1 increases the expression of BCL2L1 by transcriptional regulation (indirect).
  Evidence (PMID 16205321; Homo sapiens): The results showed that the nuclear pkcalpha was significantly decreased in the liver during sepsis, which was accompanied by decreases in phospho-creb content, dna-binding activity of creb, and bcl-xl expression.

CREB1 up-regulates Survival (phenotype) (indirect).
  Evidence (PMID 20660310; Homo sapiens): beta-catenin/CBP-driven transcription is critical for maintenance of an undifferentiated/proliferative state

PIK3CA (Phosphatidylinositol 4,5-bisphosphate 3-kinase catalytic subunit alpha isoform) up-regulates the activity of AKT (protein family) (indirect).
  Evidence (PMID 19573809; Homo sapiens, breast cancer cell): However, here we show through phosphoprotein profiling and functional genomic studies that many PIK3CA mutant cancer cell lines and human breast tumors exhibit only minimal AKT activation and a diminished reliance on AKT for anchorage-independent growth

PIK3CA up-regulates the quantity of PIP3 (small molecule) by chemical modification.
  Evidence (PMID 24647478; Homo sapiens; AKT is a serine-threonine protein kinase that plays important roles in cell growth, proliferation and apoptosis. It is activated after binding to phosphatidylinositol phosphates (PIPs) with phosphate s at positions 3, 4 and 3,4,5 on the inositol ring): Stimulation of tyrosine kinase receptors initiates a signaling cascade that activates pi3k. Activated pi3k uses pip2 to generate pip3, which recruit akt to the plasma membrane through its pleckstrin homology (ph) domain, permitting its activation by pdks.
  Evidence (PMID 24367090; Homo sapiens; AKT is a serine-threonine protein kinase that plays important roles in cell growth, proliferation and apoptosis. It is activated after binding to phosphatidylinositol phosphates (PIPs) with phosphate s at positions 3, 4 and 3,4,5 on the inositol ring): Insulin activation of phosphoinositide 3-kinase (pi3k) signaling regulates glucose homeostasis through the production of phosphatidylinositol 3,4,5-trisphosphate (pip3). The dual-specificity phosphatase and tensin homolog deleted on chromosome 10 (pten) blocks pi3k signaling by dephosphorylating pip3, and is inhibited through its interaction with phosphatidylinositol 3,4,5-trisphosphate-dependent rac exchanger 2

PIK3CA up-regulates the activity of AKT (protein family) by phosphorylation.
  Evidence (PMID 12167717; Homo sapiens): PKB induction requires phosphorylation of two critical residues, threonine 308 in the activation loop and serine 473 near the carboxyl terminus. Membrane localization of PKB was found to be a primary determinant of serine 473 phosphorylation. PI3K activity was equally important for promoting phosphorylation of serine 473,

PIK3CA up-regulates Survival (phenotype) (indirect).
  Evidence (PMID 14665640; Chlorocebus aethiops, COS cell): Signal transduction pathways triggered by Tie2 have been extensively examined. Tyr-1101of Tie2 directly associates in a phosphotyrosine (pTyr)-dependent manner with the p85 regulatory subunit of phosphatidylinositol (PI) 3-kinase, which in turn activate PI 3-kinase, leading to cell motility and survival

MDM2 (E3 ubiquitin-protein ligase Mdm2) destabilizes TP53 by ubiquitination.
  Evidence (PMID 10935507; Homo sapiens): Many posttranslational modifications of p53, such as phosphorylation, dephosphorylation, acetylation and ribosylation, have been shown to occur following cellular stress. Some of these modifications may activate the p53 protein, interfere with MDM2 binding and/or dictate cellular localization of p53.
  Evidence (PMID 22337874; Homo sapiens): The E3 ubiquitin ligase, MDM2, uses a dual-site mechanism to ubiquitinate and degrade the tumor suppressor protein p53, involving interactions with the N-terminal hydrophobic pocket and the acidic domain of MDM2.
  Evidence (PMID 23150757; Homo sapiens): Dual Roles of MDM2 in the Regulation of p53: Ubiquitination Dependent and Ubiquitination Independent Mechanisms of MDM2 Repression of p53 Activity

MDM2 destabilizes RB1 by ubiquitination.
  Evidence (PMID 15577944; Homo sapiens): In this study, we found that Mdm2, a ubiquitin ligase for p53, promoted ubiquitin-dependent degradation of pRB

CyclinD/CDK4 (complex: CDK4, CCND1) down-regulates the activity of RB1 by phosphorylation at Ser780 (STRPPTLsPIPHIPR), Thr356 (DSFETQRtPRKSNLD), Ser788 (PIPHIPRsPYKFPSS), Thr826 (LPTPTKMtPRSRILV), Ser795 (SPYKFPSsPLRIPGG), Thr5 (tPRKTAAT).
  Evidence (PMID 23336272; Homo sapiens, breast cancer cell): Cyclin d1 is known to activate cdk4, which then phosphorylates the rb protein, leading to cell cycle progression.
  Evidence (PMID 9139732; in vitro): In summary, we have shown evidence that CDK4-cyclin D1 phosphorylates Thr5, Ser249, Thr252, Thr356, Thr373, Ser788, Ser795, Ser807, Ser811, and Thr826 of pRB.
  Evidence (PMID 9139732; Homo sapiens): We demonstrate that phosphorylation by either cdk2-cyclin a, which phosphorylates t821, or cdk4-cyclin d1, which phosphorylates threonine 826, can disable prb for subsequent binding of an lxcxe protein.

AKT (protein family: AKT1, AKT2, AKT3) up-regulates the activity of MDM2 by phosphorylation at Ser188 (RKRHKSDsISLSFDE), Ser186 (RQRKRHKsDSISLSF), Ser166 (SSRRRAIsETEENSD).
  Evidence (PMID 15169778; Homo sapiens): Stabilization of mdm2 via decreased ubiquitination is mediated by protein kinase b/akt-dependent phosphorylationhere we show that pkb inhibits mdm2 self-ubiquitination via phosphorylation of mdm2 on ser(166) and ser(188)
  Evidence (PMID 11504915; Homo sapiens): Mitogen-induced activation of phosphatidylinositol 3-kinase (pi3-kinase) and its downstream target, the akt/pkb serine-threonine kinase, results in phosphorylation of mdm2 on serine 166 and serine 186. Phosphorylation on these sites is necessary for translocation of mdm2 from the cytoplasm into the nucleus.Both akt expression and serum treatment induced phosphorylation of mdm2 at ser186.
  Evidence (PMID 15169778; Homo sapiens): Stabilization of mdm2 via decreased ubiquitination is mediated by protein kinase b/akt-dependent phosphorylation.

AKT (protein family) up-regulates Proliferation (phenotype) (indirect).
  Evidence (PMID 24743741; Homo sapiens): Activation of PDGFRα stimulates proliferation of PDGFRα(+) cells through PI3K-Akt and MEK2-MAPK signaling pathways, and aberrant accumulation of PDGFRα(+) cells was conspicuous in muscles of patients with both genetic and non-genetic muscle diseases.
  Evidence (PMID 16982699; Mus musculus): Protein kinase B (PKB/Akt) is an important modulator of insulin signaling, cell proliferation, and survival. Using small interfering RNA duplexes in nontransformed mammalian cells, we show that only Akt1 is essential for cell proliferation

AKT (protein family) up-regulates the activity of CREB1 by phosphorylation at Ser119 (EILSRRPsYRKILND).
  Evidence (PMID 9829964; Homo sapiens): The nuclear factor CREB stimulates the expression of cellular genes following its protein kinase A-mediated phosphorylation at Ser-133. Ser-133 phosphorylation, in turn, activates target gene expression by promoting recruitment of the co-activator CBP.  When overexpressed in serum-stimulated cells, Akt/PKB potently induced Ser-133 phosphorylation of CREB and promoted recruitment of CBP.
  Evidence (PMID 9829964; Homo sapiens, HEK-293 cell): When overexpressed in serum-stimulated cells, Akt/PKB potently induced Ser-133 phosphorylation of CREB and promoted recruitment of CBP. Correspondingly, Akt/PKB stimulated target gene expression via CREB in a phospho(Ser-133)-dependent manner.

AKT (protein family) down-regulates the activity of BAD by phosphorylation at Ser99 (PFRGRSRsAPPNLWA), Ser75 (EIRSRHSsYPAGTED), Ser118 (GRELRRMsDEFVDSF).
  Evidence (PMID 9346240; Homo sapiens, neuron): Experiments in this study reveal that akt phosphorylates bad both in vitro and in vivo and that akt-mediated phosphorylation of bad effectively blocks bad induced cell death.[...] In addition, these findings implicate a particular phosphorylation site on bad, serine 136, in the suppression of bad-mediated death by akt.[...]The Phosphorylation of bad may lead to the prevention of cell death via a mechanism that involves the selective association of the phosphorylated forms of bad with 14-3-3 protein isoforms. Akt phosphorylates bad in vitro and in vivo we show that growth factor activation of the pi3'k/akt signaling pathway culminates in the phosphorylation of the bcl-2 family member bad, thereby suppressing apoptosis and promoting cell survival. Akt phosphorylates bad in vitro and in vivo erbb-mediated phosphorylation of bad by akt promotes survival by blocking the interaction of this pro-apoptotic molecule with bcl-2 and bcl-x proteins
  Evidence (PMID 9381178; Homo sapiens, HEK-293 cell): Active Akt induced a significant increase in BAD phosphorylation. mutant BAD with alanine substitutions at Ser112 and Ser136 was not phosphorylated by active Akt . phosphorylation of BAD by Akt will preclude its binding to membrane-anchored Bcl-xL, leading to increased cell survival.

AKT (protein family) down-regulates Apoptosis (phenotype) (indirect).
  Evidence (PMID 14663477; in vitro): Multiple studies supporting the role of Akt in apoptosis suppression have connected Akt to cell death regulation either by demonstrating its downregulation following pro-apoptotic insults, or by using gene-transfer experiments that transduce both activated, anti-apoptotic and inactive, pro-apoptotic mutants of Akt.

AKT (protein family) down-regulates BRAF by phosphorylation at Ser428 (GPQRERKsSSSSEDR), Thr440 (EDRNRMKtLGRRDSS), Ser364 (FGQRDRSsSAPNVHI).
  Evidence (PMID 10869359; Homo sapiens): We show that phosphorylation of b-raf by akt occurs at multiple residues within its amino terminal regulatory domain, at both the conserved and unique phosphorylation sites. Akt phosphorylated b-raf on s364 and s428 to inactivate its kinase activity b-raf contains three akt consensus sites, table i. One site, ser364 is conserved with c-raf;however, two sites, ser428 and thr439, are unique to b-raf

AKT (protein family) up-regulates Survival (phenotype) (indirect).
  Evidence (PMID 16288293; Homo sapiens): Akt promotes both cell growth and cell survival by inactivating its downstream substrates including GSK3, BAD, FOXO and TSC2.
  Evidence (PMID 15526160; Homo sapiens, mast cell): c-Kit promotes survival via PI3-kinase-dependent activation of Akt and phosphorylation of Bad, a pro-apoptotic molecule, at S136 in vivo.

PDPK1 (3-phosphoinositide-dependent protein kinase 1) up-regulates the activity of AKT (protein family) by phosphorylation at Thr308 (KDGATMKtFCGTPEY).
  Evidence (PMID 15718470; Homo sapiens): Akt/PKB activation requires the phosphorylation of Thr308 in the activation loop by the phosphoinositide-dependent kinase 1 (PDK1) and Ser473 within the carboxyl-terminal hydrophobic motif by an unknown kinase.
  Evidence (PMID 15743829; Homo sapiens): 3-phosphoinositide-dependent kinase 1 (PDK1) phosphorylates the activation loop of a number of protein serine/threonine kinases of the AGC kinase superfamily, including protein kinase B (PKB; also called Akt),
  Evidence (PMID 10226025; Rattus norvegicus, brain): Protein kinase B (PKB) is activated by phosphorylation of Thr308 and of Ser473. Thr308 is phosphorylated by the 3-phosphoinositide-dependent protein kinase-1 (PDK1) but the identity of the kinase that phosphorylates Ser473 (provisionally termed PDK2) is unknown.
  Evidence (PMID 9512493; Homo sapiens, muscle, skeletal muscle, myotube): The activation of PKBbeta and PKBamma by PDK11 was accompanied by the phosphorylation of the residues equivalent to Thr308 in PKBalpha, namely Thr309 (PKBbeta) and Thr305 (PKBgamma)
  Evidence (PMID 12808134; Mus musculus): Akt1 and akt2 are phosphorylated and activated by the protein kinase pdk1 at thr-308 or thr-309, respectively, in the activation t-loop, and further activation occurs through phosphorylation at ser-473 or ser-474, respectively. In this paper, we demonstrate that this is indeed the case, and report the purification and initial characterization of a 3 phosphoinositide-dependent protein kinase, pdk1, which activates pkb by phosphorylating it at thr308. Akt is directly phosphorylated and activated by pdk1. Akt/pkb activation requires the phosphorylation of thr308 in the activation loop by the phosphoinositide-dependent kinase 1 (pdk1).

PDPK1 up-regulates AKT (protein family) by phosphorylation.
  Evidence (PMID 21798082; Homo sapiens): Positive feedback involves mtorc2, which phosphorylates akt at serine 473, a phosphorylation required for maximum activation of akt in addition to phosphorylation at threonine 308 by pdk1.

PDPK1 destabilizes PDPK1 by phosphorylation at Ser241 (SKQARANsFVGTAQY).
  Evidence (PMID 12177059; in vitro): PDK1 kinase activity is negatively regulated by binding to 14-3-3 through the PDK1 autophosphorylation site Ser-241. PDK1 binds to 14-3-3 in vivo and in vitro through the residues surrounding the autophosphorylation site Ser-241 and that the association is achieved only when Ser-241 has been phosphorylated

PDPK1 up-regulates the activity of PDPK1 by phosphorylation at Ser241 (SKQARANsFVGTAQY).
  Evidence (PMID 11481331; Homo sapiens): In terms of the modulation of PDK1 activity by reversible phosphorylation, five pS sites have been identified on PDK1 in vivo, but only one of these sites, Ser-241 in the activation loop of PDK1, is essential for activity. It seems likely that PDK1 autophosphorylates itself on this residue.
  Evidence (PMID 10455013; Homo sapiens): Pdk1 is itself phosphorylated in vivo and whether phosphorylation plays a role in regulating its activity/ phosphorylation of ser-241 is essential for the activity of 3-phosphoinositide-dependent protein kinase-1

PDPK1 acts, with unknown effect, on PDPK1 by phosphorylation at Ser410 (GLPQRSGsNIEQYIH), Ser25 (VVLCSCPsPSMVRTQ), Ser396 (SSSSSSHsLSASDTG), Ser393 (MQVSSSSsSHSLSAS).
  Evidence (PMID 10455013; Homo sapiens): 3-phosphoinositide-dependent protein kinase-1 (pdk1) expressed in unstimulated 293 cells was phosphorylated at ser-25, ser-241, ser-393, ser-396 and ser-410 and the level of phosphorylation of each site was unaffected by stimulation with insulin-like growth factor-1. Mutation of ser-241 to ala abolished pdk1 activity, whereas mutation of the other phosphorylation sites individually to ala did not affect pdk1 activity

PDPK1 up-regulates MEK1/2 (protein family) by phosphorylation.
  Evidence (PMID 15175348; Homo sapiens): The identified pdk1 phosphorylation sites in mek1 and mek2 are ser222 and ser226, respectively, and are known to be essential for full activation.

PDPK1 up-regulates the activity of MEK1/2 (protein family) by phosphorylation.
  Evidence (PMID 15175348; Homo sapiens, HEK-293 cell): In vitro kinase assay revealed that the direct targets of pdk1 in the mapk pathway were the upstream mapk kinases mek1 and mek2. The identified pdk1 phosphorylation sites in mek1 and mek2 are ser222 and ser226, respectively, and are known to be essential for full activation

MITF (Microphthalmia-associated transcription factor) increases the expression of BCL2 by transcriptional regulation.
  Evidence (PMID 12086670): MITF directly occupies the BCL2 promoter in vivo and this suggest that BCL2 may be a direct transcriptional target of MITF

RB1 (Retinoblastoma-associated protein) down-regulates Proliferation (phenotype) (indirect).
  Evidence (PMID 21524151; Homo sapiens): Consistent with this, the magnitude of the response (i.e. the fraction of cells undergoing arrest) appears to diminish the closer the cells are to the time of S-phase entry. The existence of a time gap between full pRb phosphorylation and S-phase entry is also consistent with the notion that E2F, once released from pRb, transcriptionally activates factors needed for S-phase entry, a process which likely requires a significant amount of time.

RB1 down-regulates G1/S_transition (phenotype) (indirect).
  Evidence (PMID 21524151; Homo sapiens): In its hypophosphorylated state, pRb binds transcription factors of the E2F family which are required for cell cycle progression. As the level of CyclinD/Cdk4/6 complexes increases, pRb becomes phosphorylated and progression through G1 occurs. At a critical level of phosphorylation, E2F is released from pRb. This activates the transcription of CyclinE which complexes with Cdk2 to fully release pRb repression by further phosphorylation, establishing a positive feedback loop. E2F further promotes the transcription of S-phase genes. Thus, CyclinD/Cdk4/6 and CyclinE/Cdk2 together regulate S-phase entry via phosphorylating pRb, which controls pRb binding to E2F

RB1 down-regulates the activity of E2F1 by binding.
  Evidence (PMID 8255752; Homo sapiens): E2f binds rb. E2f activation domain is the target for rb-induced repression. Rb can silence the 57 residue e2f activation domain. Rb can mask e2f residues involved in the activation process, possibly by mimicking a component of the transcriptional machinery

BCL2 (Apoptosis regulator Bcl-2) down-regulates Apoptosis (phenotype) (indirect).
  Evidence (PMID 1286168; Homo sapiens): Bcl-2 functions to inhibit apoptosis in a variety of in vitro and in vivo experiments, suggesting interference with a central mechanism of apoptosis

BRAF (Serine/threonine-protein kinase B-raf) down-regulates the activity of BRAF by phosphorylation at Ser467 (GQRIGSGsFGTVYKG), Ser465 (TVGQRIGsGSFGTVY), Ser614 (SHQFEQLsGSILWMA).
  Evidence (PMID 31929109; Homo sapiens): We previously identified that BRAFWT can autophosphorylate its P-loop (Ser-465/Ser-467) to inactivate itself in the absence of native substrate MEK
  Evidence (PMID 27345148; Homo sapiens, HEK-293T cell): The phosphorylation of S614 is mitogen inducible and the result of autophosphorylation. These data suggest that phosphorylation at this site is inhibitory, and part of the physiological shut-down mechanism of BRAF signalling.

BRAF up-regulates the activity of ERK1/2 (protein family) (indirect).
  Evidence (PMID 21900390; Homo sapiens): RAF, a cytoplasmic serine-threonine protein kinase, is a member of the RAS-RAF-MEK-ERK cell-signaling pathway [also known as the MAP kinase (MAPK) pathway], and it plays an essential role in mediating cellular differentiation, proliferation, senescence, and survival in response to extracellular cues. Raf phosphorylates and activates MAP-ERK kinase (MEK), which phosphorylates and activates extracellular signal-regulated kinase (ERK).

BRAF up-regulates the activity of MEK1/2 (protein family) by phosphorylation.
  Evidence (PMID 21900390; Homo sapiens): BRAFV600E has been shown to initiate thyroid follicular cell transformation. The BRAFV600E mutation disrupts the hydrophobic interaction, enabling the BRAF kinase to fold into a catalytically active formation, resulting in an almost 500-fold increase in kinase activity. Mutant BRAF can dimerize and activate MEK without Ras activation.
  Evidence (PMID 8413257; in vitro): Raf-1 phosphorylation of MEK activated it, as judged by its ability to stimulate the phosphorylation of myelin basic protein by glutathione S-transferase-ERK1.
  Evidence (PMID 8131746; Mus musculus): Activation of mek family kinases requires phosphorylation of two conserved ser/thr residueserine residues 218 and 222 of human mek1 are the primary sites for phosphorylation by c-raf.

BRAF up-regulates MEK1/2 (protein family) by phosphorylation.
  Evidence (PMID 8668348; Homo sapiens): We show that, consequently, b-raf interacts with mek-1 and mek-2 with a better affinity than does c-raf-1, thus strengthening the notion that b-raf is a stronger mek activator than c-raf-l.

GRB2 (Growth factor receptor-bound protein 2) down-regulates KIT (indirect).
  Evidence (PMID 17904548; Homo sapiens, leukemia cell): Grb2 mediates c-kit degradation through recruitment of cbl to c-kit, leading to ubiquitination of c-kit followed by internalization and degradation

GRB2 up-regulates the activity of SOS1 by relocalization.
  Evidence (PMID 10570290; Homo sapiens, U-937 cell; GRB2 associated guanine nucleotide exchange factor Sos activates Ras through the exchange of GDP for GTP): Grb2 binds and activates sos, which then activates ras, and this activates p110 independently of p85.
  Evidence (PMID 8479541; Homo sapiens; GRB2 associated guanine nucleotide exchange factor Sos activates Ras through the exchange of GDP for GTP): Furthermore, our results indicate that the interaction domains of sos1 and grb2 have evolved so as to bind ligands not with maximal strength but with specificities and affinities that maintain cooperativity. Grb2 binds and activates sos, which then activates ras, and this activates p110 independently of p85.
  Evidence (PMID 23452850; Mus musculus, embryonic cell line; GRB2 associated guanine nucleotide exchange factor Sos activates Ras through the exchange of GDP for GTP): Interaction domains of sos1/grb2 are finely tuned for cooperative control of embryonic stem cell fate.

BCL2L1 (Bcl-2-like protein 1) up-regulates the activity of BAD by binding.
  Evidence (PMID 10949026; in vitro): Bad dimerizes with bcl-xl at the mitochondrial membrane where it exert its killing effects. Phosphorylation of bad promotes its binding to 14-3-3 protein, which may sequester bad from bcl-xl, thus promoting cell cells survival.

BCL2L1 down-regulates Apoptosis (phenotype) (indirect).
  Evidence (PMID 9393856; Mus musculus, FL5.12 cell): Bcl-xL Expression Prevents Cytochrome c Redistribution and Subsequent Mitochondrial Depolarization during Apoptosis. Bcl-xL expression prevented both cytochrome c redistribution and mitochondrial membrane depolarization. In contrast, zVAD treatment could not prevent either cytochrome c redistribution or mitochondrial membrane depolarization in control transfectants withdrawn from IL-3. Thus, cytochrome c redistribution from mitochondria is an early apoptotic event that precedes mitochondrial membrane depolarization. Bcl-xL expression functions to inhibit both of these events. In at least some forms of cell death, the ability of Bcl-xL to regulate these mitochondrial events cannot be mimicked by caspase inhibition

BAD (Bcl2-associated agonist of cell death) up-regulates the activity of TP53 by binding.
  Evidence (PMID 17000778; Homo sapiens, NCI-H1299 cell): We also demonstrate that bad physically interacts with cytoplasmic p53. bad is able to direct p53 to the mitochondria and forms a p53/bad complex at the mitochondria. the mitochondrial p53/bad complex promotes apoptosis

BAD down-regulates Proliferation (phenotype) (indirect).
  Evidence (PMID 23725574; Homo sapiens, NCI-H292 cell, NCI-H1299 cell, A-549 cell, NCI-H460 cell, SK-MES-1 cell): Our data suggested that increased expression of BAD enhance apoptosis and has negative influence on cell proliferation and tumor growth in NSCLC. Bad is a new potential target for tumor interventions.

BAD down-regulates Survival (phenotype) (indirect).
  Evidence (PMID 15526160; Homo sapiens, mast cell): C-Kit promotes survival via PI3-kinase-dependent activation of Akt and phosphorylation of Bad, a pro-apoptotic molecule, at S136 in vivo.

BAD down-regulates the activity of BCL2 by relocalization.
  Evidence (PMID 15694340; Homo sapiens, HEK-293 cell): Apoptosis is initiated when Bcl-2 and its prosurvival relatives are engaged by proapoptotic BH3-only proteins via interaction of its BH3 domain with a groove on the Bcl-2-like proteins. These interactions have been considered promiscuous, but our analysis of the affinity of eight BH3 peptides for five Bcl-2-like proteins has revealed that the interactions vary over 10,000-fold in affinity, and accordingly, only certain protein pairs associate inside cells. Bim and Puma potently engaged all the prosurvival proteins comparably. Bad, however, bound tightly to Bcl-2, Bcl-xL, and Bcl-w but only weakly to A1 and not to Mcl-1.

BAD up-regulates Apoptosis (phenotype) (indirect).
  Evidence (PMID 23725574; Homo sapiens, NCI-H292 cell, NCI-H1299 cell, A-549 cell, NCI-H460 cell, SK-MES-1 cell): Our data suggested that increased expression of BAD enhance apoptosis and has negative influence on cell proliferation and tumor growth in NSCLC. Bad is a new potential target for tumor interventions.

BAD down-regulates the activity of BCL2L1 by binding.
  Evidence (PMID 7834748): Bad binds more strongly to Bcl-x, than Bcl-2 in mammalian cells, and it reversed the death repressor activity of Bcl-x,, but not that of Bcl-2. When Bad dimerized with Bcl-x,, Bax was displaced and apoptosis was restored.
  Evidence (PMID 15694340; Homo sapiens, HEK-293 cell): Bad, however, bound tightly to bcl-2, bcl2l1, and bcl2l2

ERK1/2 (protein family: MAPK3, MAPK1) up-regulates Proliferation (phenotype) (indirect).
  Evidence (PMID 11602185; Homo sapiens, monocyte, skeletal muscle): The GM-CSF promoted cell survival and proliferation correlated with MEK-1 dependent ERK1/2, Elk-1 and CREB phosphorylation and Egr-1, c-Fos expression as well as with increased STAT-5, AP-1, c-Myb and NF-kappaB DNA-binding.
  Evidence (PMID 24743741; Homo sapiens): Activation of PDGFRα stimulates proliferation of PDGFRα(+) cells through PI3K-Akt and MEK2-MAPK signaling pathways, and aberrant accumulation of PDGFRα(+) cells was conspicuous in muscles of patients with both genetic and non-genetic muscle diseases.
  Evidence (PMID 20219869; Mus musculus): Furthermore, stimulation of myoblasts with CCL2, CCL3, or CCL4 was sufficient to induce phosphorylation and activation of ERK1/2. This outcome may be functionally important because ERK1/2 activation is a component of the pathway through which many mitogenic growth factors can stimulate cell proliferation.
  Evidence (PMID 19819937; Homo sapiens): In addition to the JAK2–STAT5 pathway, the Ras GTPase–extracellular signal-regulated kinase (Ras–ERK) pathway has also been implicated in signaling of IL-5 and is important for IL-5-dependent cell survival, proliferation and differentiation of eosinophils.
  Evidence (PMID 20219869; Homo sapiens, skeletal muscle): ERK1/2 activation is a component of the pathway through which many mitogenic growth factors can stimulate cell proliferation

ERK1/2 (protein family) down-regulates BRAF by phosphorylation at Thr401 (STTGLSAtPPASLPG).
  Evidence (PMID 21135229; Homo sapiens): We show that b-raf is a calcineurin substrate;among calcineurin target residues on b-raf is t401, a site of negative feedback phosphorylation by erk1/2. Blocking calcineurin activity in _ cells prevents dephosphorylation of b-raf t401 and decreases b-raf and erk1/2 activities.

ERK1/2 (protein family) up-regulates Survival (phenotype) (indirect).
  Evidence (PMID 15526160; Homo sapiens, mast cell): Numerous studies have implicated the critical importance of the Ras/Erk pathway in cell division and survival
  Evidence (PMID 11602185; Homo sapiens, monocyte, skeletal muscle): The GM-CSF promoted cell survival and proliferation correlated with MEK-1 dependent ERK1/2, Elk-1 and CREB phosphorylation and Egr-1, c-Fos expression as well as with increased STAT-5, AP-1, c-Myb and NF-kappaB DNA-binding.

ERK1/2 (protein family) down-regulates the activity of BAD by phosphorylation.
  Evidence (PMID 8929531; in vitro): The rapid phosphorylation of bad following il-3 connects a proximal survival signal with the bcl-2 family, modulating this checkpoint for apoptosis.phosphorylatedBAD is bound to 14-3-3 within the cytosol, while only nonphosphorylated BAD is heterodimerized with membrane-bound BCL-XL.

ERK1/2 (protein family) stabilizes BCL2 by phosphorylation at Ser70 (RDPVARTsPLQTPAA), Ser87 (AAAGPALsPVPPVVH), Thr56 (FSSQPGHtPHPAASR), Thr74 (ARTSPLQtPAAPGAA).
  Evidence (PMID 10677502; Chlorocebus aethiops, COS cell): Erk1 and erk2 directly phosphorylate bcl2 exclusively at ser-70.
  Evidence (PMID 10669763; Homo sapiens, HeLa cell): The results of this study reveal the following novel findings: destruction of the three putative MAP kinase sites at positions 56, 74, and 87 results in ubiquitination and subsequent degradation of the protein. Progressive inactivation of these MAP kinase sites revealed that Bcl-2 stability is mainly regulated by phosphorylation at Thr74 and Ser87, with Ser87 phosphorylation playing a predominant role. TNF-α or the MAP kinase-specific inhibitor PD98059 diminishes Ser87 phosphorylation of Bcl-2 in vivo, while activated ERK2 induces phosphorylation of Bcl-2 in vivo and in vitro.
  Evidence (PMID 10669763; Homo sapiens): The results of this study reveal the following novel findings: destruction of the three putative MAP kinase sites at positions 56, 74, and 87 results in ubiquitination and subsequent degradation of the protein. Progressive inactivation of these MAP kinase sites revealed that Bcl-2 stability is mainly regulated by phosphorylation at Thr74 and Ser87.

ERK1/2 (protein family) down-regulates the activity of BRAF by phosphorylation at Ser151 (VARSNPKsPQKPIVR).
  Evidence (PMID 21478863; Homo sapiens, melanoma cell): We show that overactivation of the MAPK pathway, induced by the oncogenic Ras in melanoma, induces constitutive phosphorylation of BRAF on Ser151 by ERK, which inhibits NRAS-BRAF interaction

ERK1/2 (protein family) down-regulates MITF by phosphorylation at Ser180 (PGSSAPNsPMAMLTL).
  Evidence (PMID 10673502; Homo sapiens; The effect has been demonstrated using O75030-9): The current study reveals that c-kit signaling triggers two phosphorylation events on mi, which up-regulate transactivation potential yet simultaneously target mi for ubiquitin-dependent proteolysis. The specific activation/degradation signals derive from mapk/erk targeting of serine 73the results suggested that s1p reduced melanin synthesis via s1p(3) receptor-mediated erk and rsk-1 activation, and subsequent mitf dual phosphorylation and degradation.

ERK1/2 (protein family) up-regulates RPS6KA5 by phosphorylation at Ser360 (TEMDPTYsPAALPQS), Thr581 (PDNQPLKtPCFTLHY).
  Evidence (PMID 18267068; Homo sapiens): Together, our in vivo and in vitro studies indicate that the pkc/c-raf/mek/erk pathway plays a major role in the s6k1 activation in hypertrophic cardiac growth.

ERK1/2 (protein family) down-regulates the activity of SOS1 by phosphorylation at Ser1197 (KAYSPRYsISDRTSI), Ser1132 (TLPHGPRsASVSSIS), Ser1167 (ESAPAESsPSKIMSK).
  Evidence (PMID 20724475; Homo sapiens, lung, breast): ERK activation was sufficient for the SOS1 phosphorylation and resulting inhibition of EGF-induced Ras activation. This result also showed that SOS1 could be phosphorylated by ERK in the absence of association with EGFR at the plasma membrane, which is a phosphotyrosine-dependent process.
  Evidence (PMID 8816480; Chlorocebus aethiops, COS cell): In this report, we describe the identification of five map kinase sites (s-1137, s-1167, s-1178, s-1193, and s-1197) on hsos1Replacing the MAP kinase phosphorylation sites with alanine residues results in an increase in the binding affinity of Grb2 to hSos1

ERK1/2 (protein family) up-regulates the activity of RPS6KA5 by phosphorylation at Ser376 (EKLFQGYsFVAPSIL).
  Evidence (PMID 15568999; Homo sapiens): In the present study, we show that, in addition to being phosphorylated on Thr-581 and Ser-360 by ERK1/2 or p38, MSK1 can autophosphorylate on at least six sites: Ser-212, Ser-376, Ser-381, Ser-750, Ser-752 and Ser-758. Of these sites, the N-terminal T-loop residue Ser-212 and the 'hydrophobic motif' Ser-376 are phosphorylated by the C-terminal kinase domain of MSK1, and their phosphorylation is essential for the catalytic activity of the N-terminal kinase domain of MSK1

ERK1/2 (protein family) down-regulates the activity of MEK1/2 (protein family) by phosphorylation.
  Evidence (PMID 10567369; Homo sapiens, HEK-293 cell): An ERK2-binding site at the N terminus of MEK1 was reported to mediate their stable association. We examined the importance of this binding site in the feedback phosphorylation of mek1 on thr(292) and thr(386) by erk2
  Evidence (PMID 14993270; Chlorocebus aethiops, COS cell): We propose that activation of erk during adhesion creates a feedback system in which erk phosphorylates mek1 on t292, and this in turn blocks additional s298 phosphorylation in response to integrin signaling.

ERK1/2 (protein family) up-regulates the activity of E2F1 by phosphorylation.
  Evidence (PMID 23616010; Homo sapiens): Erk also undergoes rapid translocation into the nucleus, where it phosphorylates and activates a variety of transcription factor targets, including sp1, e2f, elk-1, and ap1.

ERK1/2 (protein family) down-regulates SOS1 by phosphorylation at Ser1193 (QPTSKAYsPRYSISD), Ser1178 (IMSKHLDsPPAIPPR).
  Evidence (PMID 20724475; Homo sapiens): ERK activation was sufficient for the SOS1 phosphorylation and resulting inhibition of EGF-induced Ras activation. This result also showed that SOS1 could be phosphorylated by ERK in the absence of association with EGFR at the plasma membrane, which is a phosphotyrosine-dependent process.

RPS6KA5 (Ribosomal protein S6 kinase alpha-5) up-regulates CREB1 by phosphorylation at Ser119 (EILSRRPsYRKILND).
  Evidence (PMID 9687510; Homo sapiens, HeLa cell): Msk1 is localized in the nucleus of unstimulated or stimulated cells, and phosphorylates creb at ser133_ .MSK1 Is activated in vitro by mapk2/erk2 or sapk2/p38. Endogenous msk1 is activated in 293 cells by either growth factor/phorbol ester stimulation, or by exposure to uv radiation, and oxidative and chemical stres msk was the kinase responsible for phosphorylation of the transcription factor creb in response to tcr stimulation. Pka, ca2+-calmodulin-dependent kinase iv (camkiv), msk, p70s6k and rsk phosphorylate creb.

RPS6KA5 down-regulates the activity of BAD by phosphorylation at Ser118 (GRELRRMsDEFVDSF).
  Evidence (PMID 12213813): Phosphorylation of Bad at Ser112 in response to growth factors or cytokines is generally linked to cell survival. Knockdown of MSK1 suppressed Bad phosphorylation after calcium ionophore A23187 treatment in neuronal cells

RPS6KA5 up-regulates the activity of RPS6KA5 by phosphorylation at Ser381 (GYSFVAPsILFKRNA), Ser212 (DETERAYsFCGTIEY), Ser376 (EKLFQGYsFVAPSIL).
  Evidence (PMID 15568999; Homo sapiens): Msk1 can autophosphorylate on at least six sites: ser-212, ser-376, ser-381, ser-750, ser-752 and ser-758. Of these sites, the n-terminal t-loop residue ser-212 and the 'hydrophobic motif' ser-376 are phosphorylated by the c-terminal kinase domain of msk1, and their phosphorylation is essential for the catalytic activity of the n-terminal kinase domain of msk1 and therefore for the phosphorylation of msk1 substrates in vitro.

RPS6KA5 acts, with unknown effect, on RPS6KA5 by phosphorylation at Ser752 (KMKKTSTsTETRSSS), Ser750 (RRKMKKTsTSTETRS), Ser758 (TSTETRSsSSESSHS).
  Evidence (PMID 15568999; Homo sapiens): Msk1 can autophosphorylate on at least six sites: ser-212, ser-376, ser-381, ser-750, ser-752 and ser-758. ser-750, ser-752 and ser-758 are phosphorylated by the n-terminal kinase domain;however, their function is not known.

E2F1 (Transcription factor E2F1) up-regulates G1/S_transition (phenotype) (indirect).
  Evidence (PMID 21524151; Homo sapiens): In its hypophosphorylated state, pRb binds transcription factors of the E2F family which are required for cell cycle progression. As the level of CyclinD/Cdk4/6 complexes increases, pRb becomes phosphorylated and progression through G1 occurs. At a critical level of phosphorylation, E2F is released from pRb. This activates the transcription of CyclinE which complexes with Cdk2 to fully release pRb repression by further phosphorylation, establishing a positive feedback loop. E2F further promotes the transcription of S-phase genes. Thus, CyclinD/Cdk4/6 and CyclinE/Cdk2 together regulate S-phase entry via phosphorylating pRb, which controls pRb binding to E2F

SOS1 (Son of sevenless homolog 1) up-regulates the activity of NRAS as a guanine nucleotide exchange factor.
  Evidence (PMID 11560935; Homo sapiens, neuron): Sos and Ras-GRF are two families of guanine nucleotide exchange factors that activate Ras proteins in cells. Sos proteins are ubiquitously expressed and are activated in response to cell-surface tyrosine kinase stimulation Sos1 and Ras-GRF1 activate the Ras proteins Ha-Ras, N-Ras, and Ki-Ras
  Evidence (PMID 21779497; Homo sapiens): Grb2 binds and activates sos, which then activates ras, and this activates p110 independently of p85.

MEK1/2 (protein family: MAP2K2, MAP2K1) up-regulates the activity of ERK1/2 (protein family) by phosphorylation.
  Evidence (PMID 11730323; Mus musculus): Raf proteins have been shown to phosphorylate and activate MAPKKs (MAP kinase kinases) called MEKs (MAPK or ERK kinases) which in turn phosphorylate and activate MAPKs (MAP kinases) called ERKs

MEK1/2 (protein family) up-regulates ERK1/2 (protein family) by phosphorylation.
  Evidence (PMID 11971971; Homo sapiens): Mapk1 is phosphorylated by map2k1/mek1 and map2k2/mek2 on thr-185 and tyr-187 in response to external stimuli like insulin or ngf. Both phosphorylations are required for activity.

MEK1/2 (protein family) down-regulates MEK1/2 (protein family) (indirect).
  Evidence (PMID 18481201; Homo sapiens): Pd98059, a specific inhibitor of mek in addition, immunoblot and immunostaining analysis revealed that phosphorylation of erk was increased by treatment with sb203580;whereas pd98059 increased the phosphorylation of p38, which implies a seesaw-like balance between erk and p38 phosphorylation.

NRAS (GTPase NRas) up-regulates the activity of PIK3CA by binding.
  Evidence (PMID 21779497; Homo sapiens): Grb2 binds and activates sos, which then activates ras, and this activates p110 independently of p85./it was also described that ras interacts with pi3k in a direct manner./lysine residue 227 is essential for the interaction of ras with pi3k

NRAS up-regulates the activity of BRAF by binding.
  Evidence (PMID 21779497; Homo sapiens): The raf family of proteins (raf-1, a-raf, and b-raf) is serine/threonine kinases that bind to the effector region of ras-gtp, thus inducing translocation of the protein to the plasma membrane. Once there, raf proteins are activated and phosphorylated by different protein kinases.

Genes: AKT1, AKT2, AKT3, BAD, BCL2, BCL2L1, BRAF, CCND1, CDK4, CDKN2A, CREB1, E2F1, GRB2, KIT, KITLG, MAP2K1, MAP2K2, MAPK1, MAPK3, MDM2, MITF, NRAS, PDPK1, PIK3CA, PTEN, RB1, RPS6KA5, SOS1, TP53